11-Deoxylandomycinone
KEGG compound C18682

## Properties
- Formula: C19H14O5
- Exact mass: 322.0841
- Mol weight: 322.31

## Reactions
- Rabelomycin <=> 11-Deoxylandomycinone (R09346)
- 11-Deoxylandomycinone <=> Landomycin H (R09347)

## Pathways
- Biosynthesis of type II polyketide products (map01057)
- Biosynthesis of secondary metabolites (map01110)

## Classification
- Lipids > PK  Polyketides > PK08 Angucyclines

## Cross-references
- PubChem: 124489356
